Pathway: tRNA-queuosine biosynthesis
Organism: Staphylococcus aureus (strain MRSA252)

Class: tRNA modification

Member: S-adenosylmethionine:tRNA ribosyltransferase-isomerase, gene queA (SAR1720), UniProt Q6GG64, EC 2.4.99.17
  7-aminomethyl-7-carbaguanosine(34) in tRNA + S-adenosyl-L-methionine = epoxyqueuosine(34) in tRNA + adenine + L-methionine + 2 H(+) [RHEA:32155]
  Location: Cytoplasm
  Evidence for the pathway: by sequence model
Member: NADPH-dependent 7-cyano-7-deazaguanine reductase, gene queF (SAR0782), UniProt Q6GIR3, EC 1.7.1.13
  7-aminomethyl-7-carbaguanine + 2 NADP(+) = 7-cyano-7-carbaguanine + 2 NADPH + 3 H(+) [RHEA:13409]
  Location: Cytoplasm
  Evidence for the pathway: by sequence model
Member: Queuine tRNA-ribosyltransferase, gene tgt (SAR1719), UniProt Q6GG65, EC 2.4.2.29
  7-aminomethyl-7-carbaguanine + guanosine(34) in tRNA = 7-aminomethyl-7-carbaguanosine(34) in tRNA + guanine [RHEA:24104]
  Cofactors: Zn(2+)
  Evidence for the pathway: by sequence model
